2,2'-Diketospirilloxanthin (cpd14616) in ModelSEED biochemistry

formula C42H56O4, charge 0, mass 624.0; SMILES COC(C)(C)C(=O)/C=C/C(C)=C/C=C/C(C)=C/C=C/C(C)=C/C=C/C=C(C)/C=C/C=C(C)/C=C/C=C(C)/C=C/C(=O)C(C)(C)OC; InChIKey MNKGOUOMGDXWPK-YDDLGYPNSA-N

Synonyms: (3E,3'E)-1,1'-dimethoxy-3,3',4,4'-tetradehydro-1,1',2,2'-tetrahydro-psi,psi-carotene-2,2'-dione; 2,2'-Dioxospirilloxanthin; 2,2'-diketo-spirilloxanthin; 2,2'-dioxo-spirilloxanthin; 2,2'-dioxospirilloxanthin; Diketospirilloxanthin

KEGG C15885; MetaCyc CPD-12617; ChEBI 64793

Formed in:
- O2 + 2-Ketospirilloxanthin => H2O + 2,2'-Diketospirilloxanthin (rxn07357, EC 1.-.-.-)
- O2 + 2-Ketospirilloxanthin + Reduced-ferredoxins <=> H2O + 2,2'-Diketospirilloxanthin + Oxidized-ferredoxins (rxn22021, EC 1.14.15.-)
- O2 + Reducedferredoxin + 2-Ketospirilloxanthin <=> H2O + Oxidizedferredoxin + 2,2'-Diketospirilloxanthin (rxn39816)
- 2 O2 + 4 H+ + 2-Ketospirilloxanthin + 4 Reduced-ferredoxins <=> 3 H2O + 2,2'-Diketospirilloxanthin + 4 Oxidized-ferredoxins (rxn42314, EC 1.14.15.9)
- 2',2'-dihydroxy-2-ketospirilloxanthin => H2O + 2,2'-Diketospirilloxanthin (rxn42572)
- 2 O2 + 4 H+ + 2-Ketospirilloxanthin + 4 reduced [2Fe-2S]-[ferredoxin] <=> 3 H2O + 2,2'-Diketospirilloxanthin + 4 oxidized [2Fe-2S]-[ferredoxin] (rxn50134)